Drug: Delapril (INN)
KEGG drug D07781
Also called: Delaket (TN)

[Properties]
  Formula: C26H32N2O5
  Exact mass: 452.2311
  Mol weight: 452.54

[Efficacy]
  Antihypertensive, Angiotensin-converting enzyme inhibitor

[Targets]
  ACE (CD143)

[Pathways of the targets]
  Renin-angiotensin system (hsa04614)

[Interactions]
  Drug interaction

[Class]
  Cardiovascular agent
  DG01925  Renin-angiotensin system inhibitor
  DG01501  Angiotensin-converting enzyme inhibitor
  DG03231  Antihypertensive
  DG01501  Angiotensin-converting enzyme inhibitor

[Classification]
  Anatomical Therapeutic Chemical (ATC) classification > C CARDIOVASCULAR SYSTEM > C09 AGENTS ACTING ON THE RENIN-ANGIOTENSIN SYSTEM > C09A ACE INHIBITORS, PLAIN > C09AA ACE inhibitors, plain > C09AA12 Delapril
  Drug groups > Cardiovascular agent > DG01925  Renin-angiotensin system inhibitor > DG01501  Angiotensin-converting enzyme inhibitor > DG00343  Delapril
  Drug groups > Cardiovascular agent > DG03231  Antihypertensive > DG01501  Angiotensin-converting enzyme inhibitor > DG00343  Delapril
  Target-based classification of drugs > Peptidases and inhibitors > Metallo peptidases > Family M2 > ACE (CD143)
  Prodrugs [br08324.html]

[Comment]
  Active form of prodrug: Delaprilat
  ATC code: C09AA12
  Chemical structure group: DG00343
  Product (DG00343): D01667<JP>

[Cross-references]
  CAS: 83435-66-9
  PubChem: 96024479
  LigandBox: D07781
  J-GLOBAL: J239.643B
